Anaplerotic Reactions in Escherichia coli str. K-12 substr. MG1655
Subsystem of iJO1366, a genome-scale metabolic model of Escherichia coli str. K-12 substr. MG1655. It holds 8 reactions and 10 genes.

reaction | equation | compartment | EC | gene rule | PMID
Isocitrate lyase | Isocitrate => Glyoxylate + Succinate | cytosol | 4.1.3.1 | aceA | -
Malate synthase | Acetyl-CoA + Glyoxylate + H2O => CoA + H+ + L-Malate | cytosol | 2.3.3.9 | aceB or glcB | -
Malic enzyme (NAD) | L-Malate + NAD+ => CO2 + NADH + Pyruvate | cytosol | 1.1.1.38, 1.1.1.39 | maeA | -
Malic enzyme (NADP) | L-Malate + NADP+ => CO2 + NADPH + Pyruvate | cytosol | 1.1.1.40 | maeB | -
Inorganic diphosphatase | H2O + Diphosphate => H+ + 2 Phosphate | cytosol | 3.6.1.1 | umpG or ppa or ppx | -
Inorganic triphosphatase | H2O + Inorganic triphosphate => H+ + Phosphate + Diphosphate | cytosol | 3.6.1.25 | ppx or umpG | -
Phosphoenolpyruvate carboxylase | CO2 + H2O + Phosphoenolpyruvate => H+ + Oxaloacetate + Phosphate | cytosol | 4.1.1.31 | ppc | -
Phosphoenolpyruvate carboxykinase | ATP + Oxaloacetate => ADP + CO2 + Phosphoenolpyruvate | cytosol | 4.1.1.49 | pck | -

Genes: aceA, aceB, glcB, maeA, maeB, umpG, ppa, ppx, ppc, pck